Protein: Kcnk10 (potassium two pore domain channel subfamily K member 10)
Species: Rattus norvegicus
Database: PhosphoSitePlus regulatory sites
Protein type: Channel, potassium; Membrane protein, integral; Membrane protein, multi-pass
UniProt: Q9JIS4

Modified sites with a known effect (2):
- S326 phosphorylation: GDWLRVLsKKTKEEV | function: activity, inhibited | note: relative channel activity reduced in S326D and S359D mutants;  shift of gating modes; inhibition mediated by ACh | PMID 16672694; 17540699
- S359 phosphorylation: RETRRRLsVEIHDKL | function: activity, inhibited | note: relative channel activity reduced in S326D and S359D mutants;  shift of gating modes; inhibition mediated by ACh | PMID 16672694; 17540699
